PRELP (proline/arginine-rich end leucine-rich repeat protein)
Signalling relations curated in SPIKE. Organism: Homo sapiens.

- Interacts with: HSPG2 (IP) [PMID 16713569]; FBLN2 (IP) [PMID 16713569]; COL1A1 (IP) [PMID 16189514]; COL2A1 (IP) [PMID 16189514]